# Valine, leucine and isoleucine degradation

Organism: Saccharomyces cerevisiae S288C
Source: YMDB

## Proteins
Dihydrolipoyl dehydrogenase, mitochondrial (LPD1, YFL018C, P09624); Potassium-activated aldehyde dehydrogenase, mitochondrial (ALD4, YOR374W, P46367); Magnesium-activated aldehyde dehydrogenase, cytosolic (ALD6, YPL061W, P54115); Branched-chain-amino-acid aminotransferase, cytosolic (BAT2, YJR148W, P47176); Branched-chain-amino-acid aminotransferase, mitochondrial (BAT1, YHR208W, P38891); Acetyl-CoA acetyltransferase (ERG10, YPL028W, P41338); 3-hydroxyisobutyryl-CoA hydrolase, mitochondrial (EHD3, YDR036C, P28817); Hydroxymethylglutaryl-CoA synthase (ERG13, YML126C, P54839); 3-ketoacyl-CoA thiolase, peroxisomal (POT1, YIL160C, P27796); Aldehyde dehydrogenase 1, mitochondrial (ALD1, P22281)

## Metabolites
L-Isoleucine; (S)-3-Hydroxyisobutyryl-CoA; L-Valine; (S)-3-methyl-2-oxovaleric acid; Acetyl-CoA; Alpha-Ketoisovaleric acid; Thiamine pyrophosphate; L-Leucine; Ketoleucine; propionyl-CoA; Succinyl-CoA; acetoacetyl-CoA; 3-Hydroxy-3-methylglutaryl-CoA; (S)-3-hydroxy-3-methylglutaryl-CoA; 3-methyl-2-oxobutanoate; (S)-3-methyl-2-oxovalerate; 4-Methyl-2-oxopentanoate

## Reactions of these enzymes among the pathway's metabolites
1. L-Isoleucine + hydron => Carbon dioxide + (S)-3-methyl-2-oxovaleric acid; enzyme: Branched-chain-amino-acid aminotransferase, cytosolic (BAT2)
2. Acetyl-CoA <=> Coenzyme A + acetoacetyl-CoA; enzyme: Acetyl-CoA acetyltransferase (ERG10)
3. Acetyl-CoA + acetoacetyl-CoA + water => 3-Hydroxy-3-methylglutaryl-CoA + Coenzyme A; enzyme: Hydroxymethylglutaryl-CoA synthase (ERG13)
4. 3-Hydroxy-3-methylglutaryl-CoA + hydron + Coenzyme A <=> Acetyl-CoA + water + acetoacetyl-CoA; enzyme: Hydroxymethylglutaryl-CoA synthase (ERG13)